The DNA base excision repair (BER) pathway
DNA Repair and Cancer Therapy: Targeting APE1/Ref-1 Using Dietary Agents. Julian J. Raffoul, et al. J Oncol. 2012;2012:370481. PMC3444914, Figure 1

The DNA base excision repair (BER) pathway. DNA glycosylases initiate BER by recognizing and removing DNA damage forming an apurinic/apyrimidinic (AP) site. In MFG-BER, APE1/Ref-1 hydrolyzes the phosphate bond 5′ to the AP site leaving a 3′-OH group and a 5′-deoxyribose phosphate (5′-dRP) termini. DNA polymerase β (β-pol) then excises the 5′-dRP moiety generating a 5′-phosphate (5′-P). If the pathway is initiated by a bifunctional DNA glycosylase, removal of the damaged base and AP site formation is followed by AP lyase activity that hydrolyzes the 3′-bond to the AP site, resulting in a phospho-α,β-unsaturated aldehyde AP site (PUA). APE1/Ref-1 processes this site resulting in a 3′-OH group. BER then proceeds via short-patch or long-patch BER. In short-patch BER, β-pol inserts a single nucleotide in the AP site and LigIIIα ligates the DNA backbone. In long-patch BER, pol δ/ε inserts 2-8 nucleotides in the AP site. The resulting DNA flap is excised by the FEN1/PCNA endonuclease complex and the DNA backbone ligated by Ligase I (LIG1).

Possible Homo sapiens genes, matched automatically to the figure's text: POLE, PCNA, XRCC1, LIG3
